A KEGG ortholog group

## Functional classification
  KEGG Orthology (KO) > Brite Hierarchies > Protein families: signaling and cellular processes > Transporters
  Transporters > Solute carrier family (SLC) > SLC23: Na+-dependent ascorbic acid transporter

Name of this ortholog: solute carrier family 23 (nucleobase transporter), member 3
KEGG ortholog K14612
Symbol: SLC23A3, SVCT3

## Genes in model organisms
  Homo sapiens (human): SLC23A3
  Mus musculus (house mouse): Slc23a3
  Rattus norvegicus (rat): Slc23a3
  Danio rerio (zebrafish): slc23a3

## Cross-references
  TC: 2.A.40.6.4

## References
  Guimaraes MJ et al. A new approach to the study of haematopoietic development in the yolk sac and embryoid bodies. Development 121:3335-46 (1995) PMID:7588067
